Transcription factor: MDM2 (MDM2 proto-oncogene)
Species: Homo sapiens
Database: OmniPath curated transcription factor targets

Targets, with the resources that list them (1):
- DNMT3A (DNA methyltransferase 3 alpha): TRRUST; PMID 22733537
